Organism: Fusarium poae

Member: Trichodiene synthase, gene TRI5, UniProt Q00835, EC 4.2.3.6
  (2E,6E)-farnesyl diphosphate = trichodiene + diphosphate [RHEA:12052]
  Function: TS is a member of the terpene cyclase group of enzymes. It catalyzes the isomerization and cyclization of farnesyl pyro-phosphate to form trichodiene, the first cyclic intermediate in the biosynthetic pathway for trichothecenes. It serves to branch trichothecene biosynthesis from the isoprenoid pathway.

Pathway: trichothecene biosynthesis (sesquiterpene biosynthesis) in Fusarium poae.
